A KEGG ortholog group

Pathways:
- RNA polymerase (map03020)

Functional classification:
- KEGG Orthology (KO) > Brite Hierarchies > Protein families: genetic information processing > Transcription machinery
- Enzymes > 2. Transferases > 2.7  Transferring phosphorus-containing groups > 2.7.7  Nucleotidyltransferases > 2.7.7.6  DNA-directed RNA polymerase
- Transcription machinery > Prokaryotic type > Archaeal type > RNA polymerase > Core subunits

The ortholog described above: DNA-directed RNA polymerase subunit 13
KEGG ortholog K00960
Symbol: rpo13
EC: 2.7.7.6

Cross-references:
- GO: 0003899

References:
- Wojtas MN et al. Structural and functional analyses of the interaction of archaeal RNA polymerase with DNA. Nucleic Acids Res 40:9941-52 (2012) PMID:22848102
